Relations between molecules in a Homo sapiens pathway from INOH.
Pathway Commons derived these pairs by rule from the database's reactions. Any PMIDs belong to those reactions, and may not test the pair. Where INOH names a whole class, such as kinases, every member is listed, tested or not.

1D-myo-inositol 1,4,5-trisphosphate affects ITPR1 [PMID 13678960, 15343367, 33408296]; ITPR3 [PMID 13678960, 15343367].
Each of ITPR1, ITPR3 controls transport of the chemical Ca ++, calcium(II) [PMID 11672421, 11752597, 12461567, 13678960, 15343367].

Genes (2): ITPR1, ITPR3
Small molecules (3): 1D-myo-inositol 1,4,5-trisphosphate; Ca ++; calcium(II)

Pathway: Cytosolic calcium ion concentration elevation (through IP3 receptor) ( VEGF signaling pathway )